UDPglucose:flavonol 3-O-D-glucosyltransferase
KEGG reaction R03267

Equation:
UDP-glucose + Flavonol <=> UDP + Flavonol 3-O-beta-D-glucoside

Compounds:
UDP (C00015, C9H14N2O12P2)
UDP-glucose (C00029, C15H24N2O17P2)
Flavonol (C01495, C15H10O3)
Flavonol 3-O-beta-D-glucoside (C03946, C21H20O8)

Substrate-product pairs:
UDP / UDP-glucose (RC00005)
Flavonol / Flavonol 3-O-beta-D-glucoside (RC00171)

Enzymes:
flavonol 3-O-glucosyltransferase (EC 2.4.1.91)

Cross-references:
RHEA: 22303
